Organism: Homo sapiens
Source: PhosphoSitePlus kinase-substrate dataset
Notation: residue and position, then seven residues on each side, with modifiable residues in lower case

Substrates (5):
- NFKBIA (NFKB inhibitor alpha): S262 QLTWGRPsTRIQQQL (in vivo and in vitro); S32 LLDDRHDsGLDsMkD (in vivo and in vitro); S63 PQEVPRGsEPWkQQL (in vivo and in vitro)
- BIRC5 (baculoviral IAP repeat containing 5): S20 FLkDHRIstFkNWPF in BIR (in vitro)
- H3C1 (H3 clustered histone 1): S10 tkQtArkstGGkAPr in Histone (in vitro)
- INCENP (inner centromere protein): S894 RYHKRtssAVWNsPP (in vitro); T892 KPRYHKRtssAVWNs (in vitro); S893 PRYHKRtssAVWNsP (in vitro)
- TACC1 (transforming acidic coiled-coil containing protein 1): S228 ELVPsRRsKLRKPkP (in vitro)

Kinase: AURKC (aurora kinase C)
